KPNA2: pathway-derived functional interactions
Reactome functional interaction network. Organism: Homo sapiens.

KPNA2 acts on [activation] NFATC1, PTPN2, SMAD2, SMAD3, SMAD4.
KPNA2 inhibits (-) [inhibition] IRF3, IRF7.
KPNA2 is acted on by [activation, catalysis, same reaction] NUP153, NUP210.
KPNA2 is acted on by [activation, predicted, same complex, shared input] RAN.
KPNA2 is acted on by [activation] PP7052, RANBP1, RCC1.
KPNA2 is acted on by [catalysis, same reaction] AAAS, NDC1, NUP107, NUP133, NUP155, NUP160, NUP188, NUP205, NUP214, NUP35, NUP37, NUP42, NUP43, NUP50, NUP54, NUP58, NUP62, NUP85, NUP88, NUP93, NUP98, POM121, POM121C, RAE1, RANBP2, SEC13, SEH1L, TPR.
KPNA2 is functionally linked, without direction, to [same complex, same reaction, shared input] KPNB1.
KPNA2 is functionally linked, without direction, to [same complex, shared input] CAMK4, NBN, NUTF2.
KPNA2 is functionally linked, without direction, to [same complex] NUMA1 VARIANT PROTEIN.
KPNA2 is inhibited by (-) [inhibition] ISG15.